Possible Homo sapiens genes, matched automatically to the figure's text: EGFR, PDK1, PTEN, TSC2, TSC1, RHEB, MTOR, STAT3, ATG13

Caption: A schematic diagram of signaling pathways in exosome-mediated autophagy inside target cell. Different signaling pathways are involved in exosome-mediated autophagy. Exosomes may contribute to autophagy flux of target cells via directly delivering cargo into the cytoplasm or via interacting with such receptors as EGFR and TLR1/2/4/6 located on the plasma membrane. Other potential signaling pathways may be induced by exosomes. Red color for Akt/mTOR signaling pathway, Blue color for Toll-like receptor-ligand signal pathway, Light purple color for AMPK/mTOR signal pathway
Paper: Exosomal cargos modulate autophagy in recipient cells via different signaling pathways. Mehdi Hassanpour, et al. Cell Biosci. 2020;10:92. PMC7395405, F4
Pathway figure: Schematic diagram of signaling pathways in exosome-mediated autophagy inside target cell
